De novo transcriptome assembly and comprehensive expression profiling in Crocus sativus to gain insights into apocarotenoid biosynthesis
De novo transcriptome assembly and comprehensive expression profiling in Crocus sativus to gain insights into apocarotenoid biosynthesis. Mukesh Jain, et al. Sci Rep. 2016;6:22456. PMC4776159, F6

The enzymes and intermediates involved in different reaction steps of apocarotenoid biosynthetic pathway known in C. sativus are shown. Heatmaps displaying the differential expression of transcripts encoding for enzymes (transcript identifier has been provided) involved in different steps are also shown. In the heatmaps, different columns represent tissues in order of corm, tepal, leaf, stigma and stamen from left to right (as given in the first heatmap on the pathway). Color scale representing normalized expression values is shown at the bottom.
